Reaction: Dialdehyde + H+ <=> 4,21-Dehydrocorynantheine aldehyde + H2O
KEGG reaction R05845

## Equation
Dialdehyde + H+ <=> 4,21-Dehydrocorynantheine aldehyde + H2O

## Compounds
  H2O (C00001, H2O)
  H+ (C00080, H)
  Dialdehyde (C11678, C21H24N2O4)
  4,21-Dehydrocorynantheine aldehyde (C11679, C21H23N2O3)

## Substrate-product pairs
  Dialdehyde / 4,21-Dehydrocorynantheine aldehyde (RC01649)

## Pathways
  Indole alkaloid biosynthesis (map00901)
  Metabolic pathways (map01100)
  Biosynthesis of secondary metabolites (map01110)

## Modules
  Geissoschizine biosynthesis, tryptophan => geissoschizine (M00981)

## Comment
  spontaneous(following EC3.2.1.105 or R03820+R05844 reaction)

## References
  Stoeckigt J et al. Steric course of hydrogen transfer during enzymatic formation of 3alpha-heteroyohimbine alkaloids Biochemistry 22:3448-3452 (1983) doi:10.1021/bi00283a022
